12(R)-HETE (cpd10519) in ModelSEED biochemistry

formula C20H31O3, charge -1, mass 319.0; SMILES CCCCC/C=C\C[C@@H](O)/C=C/C=C\C/C=C\CCCC(=O)[O-]; InChIKey ZNHVWPKMFKADKW-ZYBDYUKJSA-M

Synonyms: (12R)-hydroxy-(5Z,8Z,10E,14Z)-eicosatetraenoate; (5Z,8Z,10E,12R,14Z)-12-hydroxy-5,8,10,14-eicosatetraenoate; (5Z,8Z,10E,12R,14Z)-12-hydroxy-5,8,10,14-eicosatetraenoic acid; (5Z,8Z,10E,12R,14Z)-12-hydroxyeicosatetraenoate(1-); (5Z,8Z,10E,12R,14Z)-12-hydroxyicosa-5,8,10,14-tetraenoate; (5Z,8Z,10E,12R,14Z)-12-hydroxyicosatetraenoate(1-); (5Z,8Z,10E,14Z)-(12R)-12-Hydroxyeicosa-5,8,10,14-tetraenoic acid; (5Z,8Z,10E,14Z)-(12R)-12-Hydroxyicosa-5,8,10,14-tetraenoic acid

KEGG C14822; MetaCyc CPD-23468; ChEBI 83343

Formed in:
- O2 + Arachidonate + reduced [NADPH--hemoprotein reductase] <=> H2O + H+ + 12(R)-HETE + oxidized [NADPH--hemoprotein reductase] (rxn53296)
Consumed in:
- H2O + 12(R)-HETE => 2 GSH + 12(R)-HPETE (rxn59552)